(S)-beta-Tyrosyl-[pcp] <=> 3-(4-Hydroxyphenyl)-3-oxopropanoyl-[pcp]
KEGG reaction R11369

[Equation]
(S)-beta-Tyrosyl-[pcp] <=> 3-(4-Hydroxyphenyl)-3-oxopropanoyl-[pcp]

[Compounds]
- (S)-beta-Tyrosyl-[pcp] (C21309, C9H10NO2SR)
- 3-(4-Hydroxyphenyl)-3-oxopropanoyl-[pcp] (C21311, C9H7O3SR)

[Substrate-product pairs]
- (S)-beta-Tyrosyl-[pcp] / 3-(4-Hydroxyphenyl)-3-oxopropanoyl-[pcp] (RC03429)

[Pathways]
- Biosynthesis of enediyne antibiotics (map01059)
- Metabolic pathways (map01100)
- Biosynthesis of secondary metabolites (map01110)

[Modules]
- Maduropeptin beta-hydroxy acid moiety biosynthesis, tyrosine => 3-(4-hydroxyphenyl)-3-oxopropanoyl-PCP (M00828)

[Orthologs]
- PLP-dependent transaminase (mdpC7, K21188)

[Comment]
- unclear reaction
- incomplete reaction
